Subunit: ITGB1
Organism: Homo sapiens

Complexes listed under this subunit:
- ITGB1 x2 [PDB; PDB:3t9k]
- ITGB1, VCAM1 [Cellinker]
- FN1, ITGB1, ITGA5 [PDB; PDB:7nwl]
- ITGB1, ITGA6, STK4 x2 [PDB; PDB:7ceb]
- ITGB1, CD63 [ICELLNET; PMID 16917503]
- ITGB1BP1 x32, ITGB1 x30 [PDB; PDB:4dx9]
- LAMA5, ITGB1, LAMB1, LAMC1, ITGA6, STK4 x4 [PDB; PDB:7cec]
- ITGB1-NRP1 complex: NRP1, ITGB1 [CORUM, Compleat; PMID 17726369]
- LAT2-ITGB1 complex: ITGB1, SLC7A8 [CORUM, Compleat; PMID 11507094]
- ITGA4-ITGB1-PXN complex: ITGB1, ITGA4, PXN [Compleat; PMID 12221126]
- CD98-LAT2-ITGB1 complex: ITGB1, SLC3A2, SLC7A8 [CORUM; PMID 11507094]
- Itga4-Itgb1-Adam2 complex: ITGB1, ITGA4, ADAM2 [Compleat; PMID 9889149]
- Itga9-Itgb1-Adam2 complex: ITGB1, ITGA9, ADAM2 [Compleat; PMID 11882657]
- Itga9-Itgb1-Thbs1 complex: ITGB1, THBS1, ITGA9 [Compleat; PMID 17413041]
- ITGA9-ITGB1-ADAM3 complex: ITGB1, ITGA9, ADAM18 [Compleat; PMID 11882657]
- ITGA3-ITGB1-BSG complex: ITGB1, ITGA3, BSG [CORUM, Compleat; PMID 9360995]
- ITGA9-ITGB1-TNC complex: ITGB1, TNC, ITGA9 [CORUM, Compleat; PMID 9565552]
- ITGA7-ITGB1-CD9 complex: ITGB1, CD9, ITGA7 [CORUM, Compleat; PMID 10459022]
- ITGA3-ITGB1-CD63 complex: ITGB1, CD63, ITGA3 [CORUM, Compleat; PMID 9360995]
- ITGA4-ITGB1-CD53 complex: ITGB1, ITGA4, CD53 [CORUM, Compleat; PMID 8757325]
- ITGA4-ITGB1-CD63 complex: ITGB1, CD63, ITGA4 [CORUM, Compleat; PMID 8757325]
- ITGA2-ITGB1-CHAD complex: CHAD, ITGB1, ITGA2 [CORUM, Compleat; PMID 9281592]
- ITGAV-ITGB1-SPP1 complex: ITGB1, ITGAV, SPP1 [CORUM, Compleat; PMID 7532190]
- ITGB1-RAP1A-PKD1 complex: ITGB1, RAP1A, PKD1 [CORUM, Compleat; PMID 16111639]
- ITGA4-ITGB1-CD81 complex: ITGB1, ITGA4, CD81 [CORUM, Compleat; PMID 10229664]
- ITGA4-ITGB1-JAM2 complex: ITGB1, ITGA4, JAM2 [CORUM, Compleat; PMID 12070135]
- ITGA4-ITGB1-CD47 complex: ITGB1, ITGA4, CD47 [CORUM, Compleat; PMID 15292185]
- ITGA2-ITGB1-CD47 complex: ITGB1, ITGA2, CD47 [CORUM, Compleat; PMID 10397731]
- ITGA9-ITGB1-SPP1 complex: ITGB1, SPP1, ITGA9 [CORUM, Compleat; PMID 16005200]
- ITGA5-ITGB1-SPP1 complex: ITGB1, ITGA5, SPP1 [CORUM, Compleat; PMID 16005200]
- ITGA6-ITGB1-CYR61 complex: CCN1, ITGB1, ITGA6 [CORUM, Compleat; PMID 12826661]
- ITGA9-ITGB1-FIGF complex: VEGFD, ITGB1, ITGA9 [CORUM, Compleat; PMID 15590642]
- ITGA7-ITGB1-CD151 complex: ITGB1, CD151, ITGA7 [CORUM, Compleat; PMID 11884516]
- ITGA3-ITGB1-CD151 complex: ITGB1, ITGA3, CD151 [CORUM, Compleat; PMID 10811835]
- ITGA3-ITGB1-THBS1 complex: ITGB1, THBS1, ITGA3 [CORUM, Compleat; PMID 11358957]
- ITGA6-ITGB1-CD151 complex: ITGB1, ITGA6, CD151 [CORUM, Compleat; PMID 11884516]
- ITGA4-ITGB1-VCAM1 complex: ITGB1, ITGA4, VCAM1 [CORUM, Compleat; PMID 10623819]
- ITGA4-ITGB1-THBS1 complex: ITGB1, THBS1, ITGA4 [CORUM, Compleat; PMID 11980922]
- ITGA4-ITGB1-THBS2 complex: ITGB1, ITGA4, THBS2 [CORUM, Compleat; PMID 11980922]
- ITGA1-ITGB1-PTPN2 complex: ITGB1, PTPN2, ITGA1 [CORUM, Compleat; PMID 15592458]
- ITGA9-ITGB1-ADAM9 complex: ITGB1, ADAM9, ITGA9 [CORUM, Compleat; PMID 11882657]
- ITGA9-ITGB1-VCAM1 complex: ITGB1, VCAM1, ITGA9 [CORUM, Compleat; PMID 10209034]
- ITGA9-ITGB1-VEGFC complex: ITGB1, VEGFC, ITGA9 [CORUM, Compleat; PMID 15590642]
- ITGA9-ITGB1-VEGFA complex: ITGB1, VEGFA, ITGA9 [CORUM, Compleat; PMID 15590642]
- ITGA9-ITGB1-ADAM8 complex: ITGB1, ADAM8, ITGA9 [CORUM, Compleat; PMID 16995821]
- Itgb1-Rap1a-Prkd1 complex: ITGB1, RAP1B, RAP1A, PRKD1 [Compleat; PMID 16111639]
- ITGA5-ITGB1-ADAM15 complex: ITGB1, ITGA5, ADAM15 [CORUM, Compleat; PMID 9914169]
- ITGA2-ITGB1-COL6A3 complex: ITGB1, COL6A3, ITGA2 [CORUM, Compleat; PMID 8387021]
- ITGA1-ITGB1-COL6A3 complex: ITGB1, COL6A3, ITGA1 [CORUM, Compleat; PMID 8387021]
- CD98-LAT2-ITGB1 complex: ITGB1, SLC3A2, SLC7A5, SLC7A8 [Compleat; PMID 11507094]
- ITGA9-ITGB1-ADAM15 complex: ITGB1, ADAM15, ITGA9 [CORUM, Compleat; PMID 11882657]
- ITGA9-ITGB1-ADAM12 complex: ADAM12, ITGB1, ITGA9 [CORUM, Compleat; PMID 10944520]
- ITGA7-ITGB1-ITGB1BP3 complex: ITGB1, ITGA7, NMRK2 [CORUM, Compleat; PMID 12941630]
- ITGA5-ITGB1-CAL4A3 complex: ITGB1, ITGA5, COL18A1 [CORUM, Compleat; PMID 12682293]
- ITGA4-ITGB1-EMILIN1 complex: ITGB1, ITGA4, EMILIN1 [CORUM, Compleat; PMID 12456677]
- ITGA11-ITGB1-COL1A1 complex: COL1A1, ITGB1, ITGA11 [CORUM, Compleat; PMID 10464311]
- OAP-1-OSP/claudin-11-ITGB1 complex: TSPAN3, CLDN11, ITGB1 [Compleat; PMID 11309411]
- ITGA5-ITGB1-FN1-TGM2 complex: FN1, ITGB1, ITGA5, TGM2 [CORUM, Compleat; PMID 10684262]
- ITGA5-ITGB1-FN-1-NOV complex: FN1, ITGB1, ITGA5, CCN3 [CORUM, Compleat; PMID 12902636]
- Itga-Itgb1-Ppap2b complex: PLPP1, PLPP3, ITGB1, ITGAV, ITGA5, ITGA8 [Compleat; PMID 16099422]
- NG2-galectin-3-alpha3beta1-integrin complex: ITGB1, LGALS3, ITGA3, CSPG4 [CORUM; PMID 15181153]
- a7/b1 integrin: ITGB1, ITGA7 [CellChatDB, CellPhoneDB, Cellinker, ComplexPortal, ICELLNET, SIGNOR; PMID 19693543, 14755292, 14715956, 12297042]
- A6/b1 integrin: ITGB1, ITGA6 [CORUM, CellChatDB, CellPhoneDB, Cellinker, Compleat, ComplexPortal, ICELLNET, SIGNOR; PMID 12297042, 15361064, 14755292, 18851943, 19693543, 2649503]
- A8/b1 integrin: ITGB1, ITGA8 [CORUM, CellChatDB, CellPhoneDB, Cellinker, Compleat, ComplexPortal, ICELLNET, SIGNOR, hu.MAP3; PMID 12297042, 7559467, 33731188, 14755292, 19693543, 9614184]
- A1/b1 integrin: ITGB1, ITGA1 [CellChatDB, CellPhoneDB, Cellinker, ComplexPortal, ICELLNET, SIGNOR; PMID 26857815, 12297042, 17671519, 15147720, 15361064, 19693543, 14755292, 16988024, 21421911]
- A3/b1 integrin: ITGB1, ITGA3 [CORUM, CellChatDB, CellPhoneDB, Cellinker, Compleat, ComplexPortal, ICELLNET, SIGNOR; PMID 12297042, 15361064, 11278606, 33731188, 14755292, 3546305, 19693543, 12887919]
- A10/b1 integrin: ITGA10, ITGB1 [CORUM, CellChatDB, CellPhoneDB, Cellinker, Compleat, ComplexPortal, ICELLNET, SIGNOR; PMID 26857815, 12297042, 15147720, 19693543, 14755292, 9685391, 16988024, 21421911]
- A11/b1 integrin: ITGB1, ITGA11 [CORUM, CellChatDB, CellPhoneDB, Cellinker, Compleat, ComplexPortal, ICELLNET, SIGNOR; PMID 26857815, 12297042, 15147720, 19693543, 14755292, 16988024, 10464311, 21421911]
- A9/b1 integrin: ITGB1, ITGA9 [CORUM, CellChatDB, CellPhoneDB, Cellinker, Compleat, ComplexPortal, ICELLNET, SIGNOR; PMID 10816592, 8798654, 15247268, 8910476, 12297042, 11839764, 11882657, 10871287, 14755292, 10209034, 19693543]
- A2/b1 integrin: ITGB1, ITGA2 [CORUM, CellChatDB, CellPhoneDB, Cellinker, Compleat, ComplexPortal, ICELLNET, SIGNOR; PMID 26857815, 12297042, 15240572, 15147720, 19693543, 11278606, 14755292, 3546305, 16988024, 12392763, 21421911]
- Av/b1 integrin: ITGB1, ITGAV [CORUM, CellChatDB, CellPhoneDB, Cellinker, Compleat, ComplexPortal, ICELLNET, PDB, SIGNOR, hu.MAP2; PMID 12297042, 10673366, 15361064, 2138612, 33731188, 14755292, 9396761, 19693543, 8314844; PDB:8w30]
- A4/b1 integrin: ITGB1, ITGA4 [CORUM, CellChatDB, CellPhoneDB, Cellinker, Compleat, ComplexPortal, ICELLNET, SIGNOR; PMID 12297042, 11839764, 11053440, 29440144, 15263094, 33731188, 12070135, 9547293, 3546305, 30819933, 14755292, 19693543, 10587647, 11724793, 17274987]
- integrin complex: ITGA10, ITGBL1, ITGB3, ITGB2, ITGB1, ITGAV, ITGA2B, ITGA5, ITGAM, ITGA4, ITGB4, ITGA2, ITGB5, ITGB6, ITGAL, ITGAX, ITGA6, ITGA3, ITGB7, ITGB8, MYH9, ITGAE, ITGA8, ITGA1, ITGAD, ITGA7, ITGA9, ITGA11 [Compleat; PMID 12885943, 9552005, 15215180, 8245132, 8428973, 10822899, 11877390, 7768999, 8103515]
- A5/b1 integrin: ITGB1 x2, ITGA5 x2 [CORUM, CellChatDB, CellPhoneDB, Cellinker, Compleat, ComplexPortal, Guide2Pharma, ICELLNET, KEGG-MEDICUS, PDB, SIGNOR; PMID 10816592, 12297042, 10673366, 12695522, 29440144, 20686071, 14709558, 15576472, 14970227, 25635707, 14755292, 33731188, 28676852, 3546305, 9396761, 19693543, 22461623, 15781448; PDB:4wk0, PDB:4wk4, PDB:3vi3, PDB:4wk2, PDB:3vi4, PDB:9ckv, PDB:7nxd, PDB:9b9k]